Network: Mutation-activated NRF2 to KEAP1-NRF2 signaling pathway
KEGG network element N00245, Homo sapiens
Type: Variant

Definition:
KEAP1 // NRF2* => (HMOX1,NQO1,GST,TXNRD1)

Steps:
1) KEAP1 has lost its interaction with NRF2* (NFE2L2*).
2) NRF2* induces expression of (HMOX1,NQO1,GST,TXNRD1) (HMOX1, NQO1, GSTO2, GSTA5, GSTA1, GSTA2, GSTA3, GSTA4, GSTM1, GSTM2, GSTM3, GSTM4, GSTM5, GSTP1, GSTT1, GSTT2, MGST1, MGST2, MGST3, GSTT2B, GSTO1, TXNRD1).

Variants:
  4780v1 (NRF2*)  NFE2L2 mutation

Genes:
  KEAP1; kelch like ECH associated protein 1 (GeneID 9817)
  NFE2L2; nuclear factor, erythroid 2 like 2 (GeneID 4780)
  HMOX1; heme oxygenase 1 (GeneID 3162)
  NQO1; NAD(P)H quinone dehydrogenase 1 (GeneID 1728)
  GSTO2; glutathione S-transferase omega 2 (GeneID 119391)
  GSTA5; glutathione S-transferase alpha 5 (GeneID 221357)
  GSTA1; glutathione S-transferase alpha 1 (GeneID 2938)
  GSTA2; glutathione S-transferase alpha 2 (GeneID 2939)
  GSTA3; glutathione S-transferase alpha 3 (GeneID 2940)
  GSTA4; glutathione S-transferase alpha 4 (GeneID 2941)
  GSTM1; glutathione S-transferase mu 1 (GeneID 2944)
  GSTM2; glutathione S-transferase mu 2 (GeneID 2946)
  GSTM3; glutathione S-transferase mu 3 (GeneID 2947)
  GSTM4; glutathione S-transferase mu 4 (GeneID 2948)
  GSTM5; glutathione S-transferase mu 5 (GeneID 2949)
  GSTP1; glutathione S-transferase pi 1 (GeneID 2950)
  GSTT1; glutathione S-transferase theta 1 (GeneID 2952)
  GSTT2; glutathione S-transferase theta 2 (gene/pseudogene) (GeneID 2953)
  MGST1; microsomal glutathione S-transferase 1 (GeneID 4257)
  MGST2; microsomal glutathione S-transferase 2 (GeneID 4258)
  MGST3; microsomal glutathione S-transferase 3 (GeneID 4259)
  GSTT2B; glutathione S-transferase theta 2B (gene/pseudogene) (GeneID 653689)
  GSTO1; glutathione S-transferase omega 1 (GeneID 9446)
  TXNRD1; thioredoxin reductase 1 (GeneID 7296)

Network maps:
  Hepatocellular carcinoma (nt06263)
  KEAP1-NRF2 signaling (cancer) (nt06226)

Pathways:
  Hepatocellular carcinoma (hsa05225)

Diseases:
  Hepatocellular carcinoma (H00048)

References:
  Kansanen E et al. The Keap1-Nrf2 pathway: Mechanisms of activation and dysregulation in cancer. Redox Biol 1:45-9 (2013) PMID:24024136
  Nault JC et al. NRF2/KEAP1 and Wnt/beta-catenin in the multistep process of liver carcinogenesis in humans and rats. Hepatology 62:677-9 (2015) PMID:25846427
